MNXR177576: RXN-9759.c

Reaction: a proteinogenic amino acid + CO2 + 3-dimethylsulfoniopropionaldehyde = 2-Oxo-carboxylates + S-methyl-L-methionine
Not balanced or not checked.
Compounds:
- a proteinogenic amino acid (MNXM1075; metacycM:Amino-Acids-20), C2H4NO2*, charge 0, SMILES [*][C@H]([NH3+])C(=O)[O-]
- CO2 (MNXM13; chebi:16526), CO2, charge 0, SMILES O=C=O
- 3-dimethylsulfoniopropionaldehyde (MNXM8110; chebi:74027), C5H11OS, charge 1, SMILES C[S+](C)CCC=O
- 2-Oxo-carboxylates (MNXM481104; seedM:cpd21904), C2O3*, charge -1, SMILES [*]C(=O)C(=O)[O-]
- S-methyl-L-methionine (MNXM681265; chebi:58252), C6H14NO2S, charge 1, SMILES C[S+](C)CC[C@H]([NH3+])C(=O)[O-]

The same reaction in each source database:
- ModelSEED rxn25821 (RXN-9759.c): H+ + S-Methyl-L-methionine + 2-Oxo-carboxylates = CO2 + Amino-Acids-20 + 3-dimethylsulfoniopropionaldehyde
